MNXR196696: RXN-12856.c

Reaction: 5-(L-Alanin-3-yl)-2-hydroxy-cis,cis-muconate 6-semialdehyde = muscaflavin + H(+) + H2O
Mass and charge balanced.
Compounds:
- 5-(L-Alanin-3-yl)-2-hydroxy-cis,cis-muconate 6-semialdehyde (MNXM1368853; seedM:cpd02915), C9H10NO6, charge -1, SMILES [NH3+][C@@H](CC(C=O)C=CC(=O)C(=O)[O-])C(=O)[O-]
- muscaflavin (MNXM19482; metacycM:CPD-13904), C9H7NO5, charge -2, SMILES O=CC1=CC=C(C(=O)[O-])NC(C(=O)[O-])C1
- H(+) (MNXM1; mnx:PROTON), H, charge 1, SMILES [H+]
- H2O (WATER; mnx:WATER), H2O, charge 0, SMILES [H]O[H]

The same reaction in each source database:
- ModelSEED rxn23205 (RXN-12856.c): 5-(L-Alanin-3-yl)-2-hydroxy-cis,cis-muconate 6-semialdehyde = H2O + muscaflavin
